Pathway: pyruvate fermentation to lactate
Organism: Lactococcus lactis subsp. cremoris (strain NZ9000)

Class: Fermentation

Sub-pathway: (S)-lactate from pyruvate
Step 1 of 1: L-lactate dehydrogenase, gene ldh (LLNZ_02045), UniProt D8KFT1, EC 1.1.1.27
  (S)-lactate + NAD(+) = pyruvate + NADH + H(+) [RHEA:23444] PMID:12867459
  Regulation: Allosterically activated by fructose 1,6-bisphosphate (FBP).
  Location: Cytoplasm
  Evidence for the pathway: by sequence model
